Curated chemical-gene interactions, Comparative Toxicogenomics Database
Organism: organism not stated

The compound results in decreased activity of protein:
- FGFR1, PDGFRB (PMID 15728459)

Compound: 3-(4-dimethylamino-benzylidenyl)-2-indolinone (MeSH C117011)
